pozelimab
Type: antibody, approved drug

Targets:
complement C5 (antibody, binding; pKd 8.1; monkey; PMID 32384086)
complement C5 (antibody, binding; pKd 9.6; human; PMID 32384086)